MNXR148953: dodecanoyl-[acyl-carrier-protein]:malonyl-[acyl-carrier-protein] C-acyltransferase (decarboxylating)

Reaction: CO2 (MNXM13) + 3-oxotetradecanoyl-acp (MNXM728615) + ACP (MNXM740696) = Dodecanoyl-ACP (MNXM726235) + Malonyl-acyl-carrierprotein- (MNXM731940)
Not balanced or not checked.
Compounds:
- CO2 (MNXM13; chebi:16526), CO2, charge 0, SMILES O=C=O
- 3-oxotetradecanoyl-acp (MNXM728615; seedM:cpd11491)
- ACP (MNXM740696; seedM:cpd11493)
- Dodecanoyl-ACP (MNXM726235; seedM:cpd11468)
- Malonyl-acyl-carrierprotein- (MNXM731940; seedM:cpd11492)
EC numbers: 2.3.1.179 (beta-ketoacyl-[acyl-carrier-protein] synthase II); 2.3.1.180 (beta-ketoacyl-[acyl-carrier-protein] synthase III); 2.3.1.41 (beta-ketoacyl-[acyl-carrier-protein] synthase I); 2.3.1.85 (fatty-acid synthase system); 2.3.1.86 (fatty-acyl-CoA synthase system)

The same reaction in each source database:
- ModelSEED rxn05345 (dodecanoyl-[acyl-carrier-protein]:malonyl-[acyl-carrier-protein] C-acyltransferase (decarboxylating); 3-ketoacyl-acyl carrier protein synthase; 3-oxoacyl-[acyl-carrier-protein] synthase; 3-oxoacyl-[acyl-carrier-protein] synthase (n-C14:0); 3-oxoacyl-[acyl-carrier-protein] synthase III, beta-ketoacyl-ACP synthase III / 3-ketoacyl-acyl carrier protein synthase III (KAS III); 3-oxoacyl-[acyl-carrier-protein] synthase homolog; 3-oxoacyl:ACP synthase I; 3oxoacyl-acp synthase (c14:0); C-acyltransferase (decarboxylating); FabB; FabF1; KAS I; KASI; R04726; acyl-[acyl-carrier protein]:malonyl-[acyl-carrier protein] C-acyltransferase (decarboxylating); acyl-[acyl-carrier-protein]:malonyl-[acyl-carrier-protein] C-acyltransferase (decarboxylating); acyl-malonyl acyl carrier protein-condensing enzyme; acyl-malonyl(acyl-carrier-protein)-condensing enzyme; beta-ketoacyl acyl carrier protein synthase; beta-ketoacyl synthetase; beta-ketoacyl-ACP synthase I; beta-ketoacyl-ACP synthetase; beta-ketoacyl-[acyl carrier protein] synthase; beta-ketoacyl-acyl carrier protein synthetase; beta-ketoacyl-acyl-carrier-protein synthase I; beta-ketoacylsynthase; condensing enzyme; dodecanoyl-[acyl-carrier-protein]:malonyl-[acyl-carrier-protein]; fatty acid condensing enzyme): Dodecanoyl-ACP + Malonyl-acyl-carrierprotein- = CO2 + 3-oxotetradecanoyl-acp + ACP
- ModelSEED rxn25645 (beta-ketoacyl-ACP synthetase; 3-ketoacyl-acyl carrier protein synthase; 3-oxoacyl-[acyl-carrier-protein] synthase; 3-oxoacyl-[acyl-carrier-protein] synthase (n-C14:0); 3-oxoacyl-[acyl-carrier-protein] synthase III, beta-ketoacyl-ACP synthase III / 3-ketoacyl-acyl carrier protein synthase III (KAS III); 3-oxoacyl-[acyl-carrier-protein] synthase homolog; 3-oxoacyl:ACP synthase I; 3oxoacyl-acp synthase (c14:0); C-acyltransferase (decarboxylating); FabB; FabF1; KAS I; KASI; RXN-9535.m; acyl-[acyl-carrier protein]:malonyl-[acyl-carrier protein] C-acyltransferase (decarboxylating); acyl-[acyl-carrier-protein]:malonyl-[acyl-carrier-protein] C-acyltransferase (decarboxylating); acyl-malonyl acyl carrier protein-condensing enzyme; acyl-malonyl(acyl-carrier-protein)-condensing enzyme; beta-ketoacyl acyl carrier protein synthase; beta-ketoacyl synthetase; beta-ketoacyl-ACP synthase I; beta-ketoacyl-[acyl carrier protein] synthase; beta-ketoacyl-acyl carrier protein synthetase; beta-ketoacyl-acyl-carrier-protein synthase I; beta-ketoacylsynthase; condensing enzyme; dodecanoyl-[acyl-carrier-protein]:malonyl-[acyl-carrier-protein]; dodecanoyl-[acyl-carrier-protein]:malonyl-[acyl-carrier-protein] C-acyltransferase (decarboxylating); fatty acid condensing enzyme): Dodecanoyl-ACP + Malonyl-acyl-carrierprotein- = CO2 + 3-oxotetradecanoyl-acp + ACP
- ModelSEED rxn31259 (3-oxoacyl-[acyl-carrier-protein] synthase III, chloroplast / beta-ketoacyl-ACP synthase III / 3-ketoacyl-acyl carrier protein synthase III (KAS III); 3-ketoacyl-acyl carrier protein synthase; 3-oxoacyl-[acyl-carrier-protein] synthase; 3-oxoacyl-[acyl-carrier-protein] synthase (n-C14:0); 3-oxoacyl-[acyl-carrier-protein] synthase III, beta-ketoacyl-ACP synthase III / 3-ketoacyl-acyl carrier protein synthase III (KAS III); 3-oxoacyl-[acyl-carrier-protein] synthase homolog; 3-oxoacyl:ACP synthase I; 3oxoacyl-acp synthase (c14:0); C-acyltransferase (decarboxylating); FabB; FabF1; KAS I; KASI; R_R04726_p; acyl-[acyl-carrier protein]:malonyl-[acyl-carrier protein] C-acyltransferase (decarboxylating); acyl-[acyl-carrier-protein]:malonyl-[acyl-carrier-protein] C-acyltransferase (decarboxylating); acyl-malonyl acyl carrier protein-condensing enzyme; acyl-malonyl(acyl-carrier-protein)-condensing enzyme; beta-ketoacyl acyl carrier protein synthase; beta-ketoacyl synthetase; beta-ketoacyl-ACP synthase I; beta-ketoacyl-ACP synthetase; beta-ketoacyl-[acyl carrier protein] synthase; beta-ketoacyl-acyl carrier protein synthetase; beta-ketoacyl-acyl-carrier-protein synthase I; beta-ketoacylsynthase; condensing enzyme; dodecanoyl-[acyl-carrier-protein]:malonyl-[acyl-carrier-protein]; dodecanoyl-[acyl-carrier-protein]:malonyl-[acyl-carrier-protein] C-acyltransferase (decarboxylating); fatty acid condensing enzyme): Dodecanoyl-ACP + Malonyl-acyl-carrierprotein- = CO2 + 3-oxotetradecanoyl-acp + ACP
- ModelSEED rxn38490 (beta-ketoacyl-ACP synthetase; 3-ketoacyl-acyl carrier protein synthase; 3-oxoacyl-[acyl-carrier-protein] synthase; 3-oxoacyl-[acyl-carrier-protein] synthase (n-C14:0); 3-oxoacyl-[acyl-carrier-protein] synthase III, beta-ketoacyl-ACP synthase III / 3-ketoacyl-acyl carrier protein synthase III (KAS III); 3-oxoacyl-[acyl-carrier-protein] synthase homolog; 3-oxoacyl:ACP synthase I; 3oxoacyl-acp synthase (c14:0); C-acyltransferase (decarboxylating); FabB; FabF1; KAS I; KASI; RXN-9535.e; acyl-[acyl-carrier protein]:malonyl-[acyl-carrier protein] C-acyltransferase (decarboxylating); acyl-[acyl-carrier-protein]:malonyl-[acyl-carrier-protein] C-acyltransferase (decarboxylating); acyl-malonyl acyl carrier protein-condensing enzyme; acyl-malonyl(acyl-carrier-protein)-condensing enzyme; beta-ketoacyl acyl carrier protein synthase; beta-ketoacyl synthetase; beta-ketoacyl-ACP synthase I; beta-ketoacyl-[acyl carrier protein] synthase; beta-ketoacyl-acyl carrier protein synthetase; beta-ketoacyl-acyl-carrier-protein synthase I; beta-ketoacylsynthase; condensing enzyme; dodecanoyl-[acyl-carrier-protein]:malonyl-[acyl-carrier-protein]; dodecanoyl-[acyl-carrier-protein]:malonyl-[acyl-carrier-protein] C-acyltransferase (decarboxylating); fatty acid condensing enzyme): Dodecanoyl-ACP + Malonyl-acyl-carrierprotein- = CO2 + 3-oxotetradecanoyl-acp + ACP
